EC 1.13.11.34: arachidonate 5-lipoxygenase (BRENDA) (part 1 of 9)
Synonyms: 5-lipoxygenase, 5-LO, 5-LO1, 5-LOX, 5DELTA-lipoxygenase, 5LO, 5LOX-1, ALOX5, arachidonate 5-LO, arachidonate:oxygen oxidoreductase, arachidonic 5-lipoxygenase, arachidonic acid 5-lipoxygenase, C-5-lipoxygenase, DELTA5-lipoxygenase, H5-LO, leukotriene A4 synthase, leukotriene-A4 synthase, lipoxygenase 15, lipoxygenase 5, lipoxygenase-1, LO-1, LOX-15, LOX-5, LTA synthase, LTA4 synthase, oxygenase, arachidonate, 5-lip-, PMNL 5-lipoxygenase
KEGG pathways: Arachidonic acid metabolism; Linoleic acid metabolism
MetaCyc pathways: 15-epi-lipoxin biosynthesis; anandamide lipoxygenation; arachidonate metabolites biosynthesis; aspirin triggered resolvin D biosynthesis; aspirin triggered resolvin E biosynthesis; divinyl ether biosynthesis II; docosahexaenoate metabolites biosynthesis; icosapentaenoate metabolites biosynthesis; leukotriene biosynthesis; linoleate metabolites biosynthesis; lipoxin biosynthesis; peptido-conjugates in tissue regeneration biosynthesis; resolvin D biosynthesis; traumatin and (Z)-3-hexen-1-yl acetate biosynthesis
BRENDA pathways: arachidonic acid metabolism

DeWolf, W.E. Enzymatic studies on purified 5-lipoxygenase (1991), Lipoxygenases and Their Products (Crooke, S. T. ed. ) Academic Press, , 105-135.
Organisms: Cavia porcellus, Homo sapiens, Rattus norvegicus, Sus scrofa
Substrates and products: arachidonate + O2 -> (6E,8Z,11Z,14Z)-(5S)-hydroperoxyicosa-6,8,11,14-tetraenoate (i.e. 5,8,11,14-eicosatetraenoic acid) [Cavia porcellus, Homo sapiens, Rattus norvegicus, Sus scrofa]
Source tissue: granulocyte [Cavia porcellus, Homo sapiens, Rattus norvegicus]; leukemia cell [Rattus norvegicus]; neutrophil [Cavia porcellus]; peritoneum [Cavia porcellus, Homo sapiens, Rattus norvegicus]
Storage: 0-4°C, 24 h, loss of more than half of its activity [Cavia porcellus, Sus scrofa]; 0-4°C, 30 min, 40-60% loss of activity [Homo sapiens]

Denis, D.; Falgueyret, J.P.; Riendeau, D.; Abramovitz, M. Characterization of the activity of purified recombinant human 5-lipoxygenase in the absence and presence of leukocyte factors (1991), J. Biol. Chem., 266, 5072-5079.
Organisms: Homo sapiens
Substrates and products: arachidonate + O2 -> (6E,8Z,11Z,14Z)-(5S)-hydroperoxyicosa-6,8,11,14-tetraenoate (i.e. 5,8,11,14-eicosatetraenoic acid; product: 5(S)-hydroperoxy-6-trans-8,11,14-cis-eicosatetraenoic acid + 6-trans-leukotriene B4 + 12-epi-6-trans-leukotriene B4); the purified protein expresses both 5-oxygenase and leukotriene A4 synthase activities in the ratio of 6:1
Metals and ions: Ca2+ (above 0.1 mM, required for maximal activity)
Activators (+): protein factors from human leukocyte (stimulates)
Inhibitors (-): BW755C (CAS: 66000-40-6; i.e. 3-amino-1-[3-(trifluoromethyl)phenyl]-2-pyrazoline, IC50: 0.013 mM); L-656,224 (i.e. 7-chloro-2-[(4-methoxyphenyl)-methyl]-3-methyl-5-propyl-4-benzofuranol, IC50: 0.0008 mM)
IC50: 0.0008 mM for L-656,224 (i.e. 7-chloro-2-[(4-methoxyphenyl)-methyl]-3-methyl-5-propyl-4-benzofuranol, IC50: 0.0008 mM); 0.013 mM for BW755C (i.e. 3-amino-1-[3-(trifluoromethyl)phenyl]-2-pyrazoline, IC50: 0.013 mM)
Specific activity: 0.006 µmol/min/mg
Source tissue: leukocyte
Cloning: high expression baculovirus system
Purification: recombinant enzyme

Reddanna, P.; Whelan, J.; Maddipati, K.R.; Reddy, C.C. Purification of arachidonate 5-lipoxygenase from potato tubers (1990), Methods Enzymol., 187, 268-277.
Organisms: Solanum tuberosum
Substrates and products: arachidonate + O2 -> (6E,8Z,11Z,14Z)-(5S)-hydroperoxyicosa-6,8,11,14-tetraenoate (i.e. 5,8,11,14-eicosatetraenoic acid; product: 5(S)-hydroperoxyeicosatetraenoic acid is the most abundant primary oxygenation product, representing 60% of the total hydroperoxyeicosatetraenoic acids, followed by 8(S)-hydroperoxyeicosatetraenoic acid, 9-hydroperoxyeicosatetraenoic acid, 11(S)-hydroperoxyeicosatetraenoic acid, 12-hydroperoxyeicosatetraenoic acid, and 15-hydroperoxyeicosatetraenoic acid in decreasing order of abundance, all possible diH(P)ETEs are detected); bishomo-gamma-linolenic acid + O2 -> ?
KM: 0.03 mM for arachidonic acid; 0.033 mM for arachidonic acid; 0.05 mM for bishomo-gamma-linolenic acid; 0.2 mM for linoleic acid
Specific activity: 5.7 µmol/min/mg (enzyme form L2); 13.7 µmol/min/mg (enzyme form L1)
Source tissue: tuber
Subunits: x * 35000, enzyme form L2, SDS-PAGE; x * 85000, enzyme form L2, SDS-PAGE; the L1 form is gradually transformed into the L2 form with a significant reduction in specific activity
Molecular weight: 35000 Da (x * 35000, enzyme form L2, SDS-PAGE); 85000 Da (enzyme form L1 and L2, gel filtration)
pH optimum: pH of the reaction has profound influence on the product profile
Storage: -20°C, 40 mM potassium phosphate buffer, pH 6.3, 2 M (NH4)2SO4, enzyme form L1 is stable for months; 4°C, the L1 form is gradually transformed into the L2 form with a significant reduction in specific activity, the L2 form loses all of its activity over a few days and more rapid in absence of (NH4)2SO4

Shimizu, T.; Honda, Z.I.; Miki, I.; Seyama, Y.; Izumi, T.; Radmark, O.; Samuelsson, B. Potato arachidonate 5-lipoxygenase: purification, characterization, and preparation of 5(S)-hydroperoxyeicosatetraenoic acid (1990), Methods Enzymol., 187, 296-306.
Organisms: Solanum tuberosum
Substrates and products: arachidonate + O2 -> (6E,8Z,11Z,14Z)-(5S)-hydroperoxyicosa-6,8,11,14-tetraenoate (i.e. 5,8,11,14-eicosatetraenoic acid; product: 5-hydroperoxyeicosatetraenoic acid + 11(S)-hydroperoxyeicosatetraenoic acid + 15-hydroperoxyeicosatetraenoic acid + 5(S),12(S)-dihydroperoxy-6,8,10,14-eicosatetraenoic acid + 6-trans-leukotriene B4 + 12-epi-6-trans-leukotiene B4); bishomo-gamma-linolenic acid + O2 -> ?; linoleic acid + O2 -> 9-hydroperoxyoctadecadienoic acid
Specific activity: assay methods
Source tissue: tuber
Application: synthesis (synthesis of 5-hydroperoxyeicosatetraenoic acid and 5(S),12(S)-dihydroxy-6,10-trans-8,14-cis-eicosatetraenoic acid)

Rouzer, C.A.; Samuelsson, B. Leukocyte arachidonate 5-lipoxygenase: isolation and characterization (1990), Methods Enzymol., 187, 312-319.
Organisms: Homo sapiens
Substrates and products: arachidonate + O2 -> (6E,8Z,11Z,14Z)-(5S)-hydroperoxyicosa-6,8,11,14-tetraenoate (i.e. 5,8,11,14-eicosatetraenoic acid)
Metals and ions: Ca2+ (stimulates)
Activators (+): ATP (stimulates)
Source tissue: leukocyte

Ueda, N.; Yamamoto, S. Immunoaffinity purification of arachidonate 5-lipoxygenase from porcine leukocytes (1990), Methods Enzymol., 187, 338-343.
Organisms: Sus scrofa
Natural substrates and products: the enzyme is involved in lipoxin synthesis from 5,15-dihydroxyperoxyeicosatetraenoic acid via 5,6-epoxide
Substrates and products: arachidonate + O2 -> (6E,8Z,11Z,14Z)-(5S)-hydroperoxyicosa-6,8,11,14-tetraenoate (i.e. 5,8,11,14-eicosatetraenoic acid; product: + minor products: 5-hydroxy-6,8,11,14-eicosatetraenoic acid, 6-trans-leukotriene B4 and 5,6-dihydroxy-7,9,11,14-eicosatetraenoic acid)
Metals and ions: Ca2+ (stimulates)
Activators (+): ATP (stimulates); phosphatidylcholine (stimulates)
Specific activity: 1 µmol/min/mg
Localisation: cytosol
Source tissue: leukocyte
Subunits: x * 72000, SDS-PAGE
Molecular weight: 72000 Da (x * 72000, SDS-PAGE)
pH optimum: 7.5-8
Thermal stability: 2 °C (half-life: 24 h)
Storage: -70°C, appreciable loss of activity after several weeks
Purification: immunoaffinity purification

Riendeau, D.; Falgueyret, J.P.; Nathaniel, D.J.; Rokach, J.; Ueda, N.; Yamamoto, S. Sensitivity of immunoaffinity-purified porcine 5-lipoxygenase to inhibitors and activating lipid hydroperoxides (1989), Biochem. Pharmacol., 38, 2313-2321.
Organisms: Sus scrofa
Substrates and products: arachidonate + O2 -> (6E,8Z,11Z,14Z)-(5S)-hydroperoxyicosa-6,8,11,14-tetraenoate (i.e. 5,8,11,14-eicosatetraenoic acid)
Metals and ions: Ca2+ (stimulates)
Activators (+): ATP (stimulates); phosphatidylcholine (stimulates)
Inhibitors (-): AA861 (i.e. 2-(12-hydroxydodeca-5,10-diynyl)-3,5,6-trimethyl-1,4-benzoquinone, IC50: 0.004-0.01 mM); BW755C (CAS: 66000-40-6; IC50: 0.004-0.015 mM); diphenyldisulfide (IC50: 0.002-0.005); L-651,392 (i.e. 4-bromo-2,7-dimethoxy-3H-phenothiazin-3-one, + 1 mM NADH, IV50: 0.0003-0.0005 mM); L-651,896 (i.e. 2,3-dihydro-6-[3-(2-hydroxymethyl)-phenyl-2-propenyl]-5-benzofuranol, IC50: 0.0003-0.0004 mM); L-656,224 (IC50: 0.0003-0.0004 mM); N-methyl-2[4-(2,4,6-trimethylphenyl)phenyl]-propenehydroxamic acid (IC50: 0.0005 mM); Phenidone (IC50: 0.005-0.01 mM); quercetin (IC50: 0.0003-0.0005 mM)
IC50: 0.0003-0.0005 mM for quercetin (IC50: 0.0003-0.0005 mM); 0.0003-0.0004 mM for L-651,896 (i.e. 2,3-dihydro-6-[3-(2-hydroxymethyl)-phenyl-2-propenyl]-5-benzofuranol, IC50: 0.0003-0.0004 mM); 0.0003-0.0004 mM for L-656,224 (IC50: 0.0003-0.0004 mM); 0.0005 mM for N-methyl-2[4-(2,4,6-trimethylphenyl)phenyl]-propenehydroxamic acid (IC50: 0.0005 mM); 0.002-0.005 mM for diphenyldisulfide (IC50: 0.002-0.005 mM); 0.004-0.01 mM for AA861 (i.e. 2-(12-hydroxydodeca-5,10-diynyl)-3,5,6-trimethyl-1,4-benzoquinone, IC50: 0.004-0.01 mM); 0.004-0.015 mM for BW755C (IC50: 0.004-0.015 mM); 0.005-0.01 mM for Phenidone (IC50: 0.005-0.01 mM)
Source tissue: leukocyte

McMillan, R.M.; Masters, D.J.; Vickers, V.C.; Dicken, M.P.; Jacobs, V.N. Metabolism of unsaturated fatty acids by RBL-1 5-lipoxygenase: influence of substrate solubility and product inactivation (1989), Biochim. Biophys. Acta, 1005, 170-176.
Organisms: Rattus norvegicus
Substrates and products: arachidonate + O2 -> (6E,8Z,11Z,14Z)-(5S)-hydroperoxyicosa-6,8,11,14-tetraenoate (i.e. 5,8,11,14-eicosatetraenoic acid)
Inhibitors (-): 11,14,17-Eicosatrienoic acid (IC50: 0.015 mM); 4,7,10,13,16,19-docosahexaenoic acid (IC50: 0.0013 mM); 8,11,14-eicosatrienoic acid (IC50: 0.00219 mM); arachidonic acid (induces time-dependent enzyme inactivation at concentrations 100fold lower than the Km-value, IC50: 0.00023 mM; substrate inhibition); eicosapentaenoic acid (induces time-dependent enzyme inactivation at concentrations 100fold lower than the Km-value, IC50: 0.00065 mM; substrate inhibition)
Ki: 0.0137 mM for arachidonic acid
IC50: 0.00023 mM for arachidonic acid (induces time-dependent enzyme inactivation at concentrations 100fold lower than the Km-value, IC50: 0.00023 mM); 0.00065 mM for eicosapentaenoic acid (induces time-dependent enzyme inactivation at concentrations 100fold lower than the Km-value, IC50: 0.00065 mM); 0.0013 mM for 4,7,10,13,16,19-docosahexaenoic acid (IC50: 0.0013 mM); 0.00219 mM for 8,11,14-eicosatrienoic acid (IC50: 0.00219 mM); 0.015 mM for 11,14,17-Eicosatrienoic acid (IC50: 0.015 mM)
KM: 0.0258 mM for arachidonic acid
Source tissue: leukemia cell

Denis, D.; Choo, L.Y.; Riendeau, D. Activation of 5-lipoxygenase by guanosine 5-O-(3-thiotriphosphate) and other nucleoside phosphorothioates: redox properties of thionucleotide analogs (1989), Arch. Biochem. Biophys., 273, 592-596.
Organisms: Rattus norvegicus
Substrates and products: arachidonate + O2 -> (6E,8Z,11Z,14Z)-(5S)-hydroperoxyicosa-6,8,11,14-tetraenoate (i.e. 5,8,11,14-eicosatetraenoic acid)
Activators (+): adenosine (stimulates at 0.01 mM or lower); Adenosine 5'-O-(2-thiodiphosphate) (stimulates at 0.01 mM or lower); Guanosine 5'-O-(2-thiodiphosphate) (stimulates at 0.01 mM or lower); guanosine 5'-O-(3-thiotriphosphate) (10fold stimulation of arachidonic acid oxidation at 0.0005-0.001 mM)
Source tissue: leukocyte (polymorphonuclear)

Reddanna, P.; Whelan, J.; Reddy, P.S.; Reddy, C.C Isolation and characterization of 5-lipoxygenase from tulip bulbs (1988), Biochem. Biophys. Res. Commun., 157, 1348-1351.
Organisms: Tulipa hybrid cultivar
Substrates and products: arachidonate + O2 -> (6E,8Z,11Z,14Z)-(5S)-hydroperoxyicosa-6,8,11,14-tetraenoate (i.e. 5,8,11,14-eicosatetraenoic acid; product: the enzyme is rather specific for the insertion of O2 at the fifth carbon on arachidonic acid)
Specific activity: 5.2 µmol/min/mg
Source tissue: bulb
Subunits: x * 83000, upon storage degraded into a lower molecular mass protein of 36000 Da, SDS-PAGE
Molecular weight: 83000 Da (x * 83000, upon storage degraded into a lower molecular mass protein of 36000 Da, SDS-PAGE)

Cashman, J.R.; Lambert, C.; Sigal, E. Inhibition of human leukocyte 5-lipoxygenase by 15-HPETE and related eicosanoids (1988), Biochem. Biophys. Res. Commun., 155, 38-44.
Organisms: Homo sapiens
Substrates and products: arachidonate + O2 -> (6E,8Z,11Z,14Z)-(5S)-hydroperoxyicosa-6,8,11,14-tetraenoate (i.e. 5,8,11,14-eicosatetraenoic acid)
Inhibitors (-): 15-hydroperoxy-6,8,11,13-eicosatetraenoic acid (IC50: 0.0048 mM)
IC50: 0.0048 mM for 15-hydroperoxy-6,8,11,13-eicosatetraenoic acid (IC50: 0.0048 mM)
Source tissue: leukocyte

Rouzer, C.A.; Rands, E.; Kargman, S.; Jones, R.E.; Register, R.B.; Dixon, R.A.F. Characterization of cloned human leukocyte 5-lipoxygenase expressed in mammalian cells (1988), J. Biol. Chem., 263, 10135-10140.
Organisms: Homo sapiens
Substrates and products: arachidonate + O2 -> (6E,8Z,11Z,14Z)-(5S)-hydroperoxyicosa-6,8,11,14-tetraenoate (i.e. 5,8,11,14-eicosatetraenoic acid)
Metals and ions: Ca2+ (stimulates)
Activators (+): ATP (stimulates); protein factors from human leukocyte (stimulates)
Source tissue: leukocyte
Cloning: expression in human osteosarcoma cell line 143.98.2

Haurand, M.; Flohe, L. Kinetic studies on arachidonate 5-lipoxygenase from rat basophilic leukemia cells (1988), Biol. Chem. Hoppe-Seyler, 369, 133-142.
Organisms: Rattus norvegicus
Substrates and products: arachidonate + O2 -> (6E,8Z,11Z,14Z)-(5S)-hydroperoxyicosa-6,8,11,14-tetraenoate (i.e. 5,8,11,14-eicosatetraenoic acid)
Metals and ions: Ca2+ (required)
Activators (+): ATP (required)
Inhibitors (-): arachidonic acid (substrate inhibition above 0.045-0.05 mM)
KM: 0.182 mM for arachidonic acid
Source tissue: leukemia cell
pH optimum: 7.5
pH range: 7-9 (pH 7.0: 66% of maximal activity, pH 9.0: about 60% of maximal activity)

Masters, D.J.; Jacobs, V.N.; Carr, V.J.; McMillan, R.M. Kinetics of 5-lipoxygenase: influence of substrate solubility and product inactivation (1988), Biochem. Soc. Trans., 16, 38-39.
Organisms: Rattus norvegicus
Substrates and products: 11,14,17-eicosatrienoic acid + O2 -> ?; 8,11,14-eicosatrienoic acid + O2 -> ?; arachidonate + O2 -> (6E,8Z,11Z,14Z)-(5S)-hydroperoxyicosa-6,8,11,14-tetraenoate (i.e. 5,8,11,14-eicosatetraenoic acid); docosahexaenoic acid + O2 -> ?
Inhibitors (-): 11,14,17-Eicosatrienoic acid (substrate inhibition); 8,11,14-eicosatrienoic acid (substrate inhibition); arachidonic acid (substrate inhibition); docosahexaenoic acid (substrate inhibition); eicosapentaenoic acid (substrate inhibition)
Source tissue: leukemia cell
Thermal stability: 37 °C (half-life: 30 s)

Soberman, R.J. 5- and 15(omega-6)-lipoxygenases from human polymorphonuclear leukocytes (1988), Methods Enzymol., 163, 344-349.
Organisms: Homo sapiens
Substrates and products: 5,8,11,14,17-eicosapentaenoic acid + O2 -> ?; 8,11,14-eicosatrienoic acid + O2 -> ? (4% of the activity with 5,8,11,14,17-eicosapentaenoic acid); arachidonate + O2 -> (6E,8Z,11Z,14Z)-(5S)-hydroperoxyicosa-6,8,11,14-tetraenoate (72% of the activity with 5,8,11,14,17-eicosapentaenoic acid); arachidonate + O2 -> (6E,8Z,11Z,14Z)-(5S)-hydroperoxyicosa-6,8,11,14-tetraenoate (i.e. 5,8,11,14-eicosatetraenoic acid)
Metals and ions: Ca2+ (optimal concentration is 2 mM)
Activators (+): ATP (stimulates)
KM: 0.012 mM for arachidonic acid
Source tissue: leukocyte (polymorphonuclear)
pH optimum: 8

Ueda, N.; Yamamoto, S. The 6R-oxygenase activity of arachidonate 5-lipoxygenase purified from porcine leukocytes (1988), J. Biol. Chem., 263, 1937-1941.
Organisms: Sus scrofa
Substrates and products: arachidonate + O2 -> (6E,8Z,11Z,14Z)-(5S)-hydroperoxyicosa-6,8,11,14-tetraenoate (i.e. 5,8,11,14-eicosatetraenoic acid; product: (5S,6R)-dihydroperoxy-7,9,11,14-eicosatetraenoic acid is produced as major product especially when the incubation is performed on ice rather than at room temperature, 6R-oxygenase activity); the enzyme exhibits 6R-oxygenase activity with (5S)-hydroxy and (5S)-hydroperoxy acids as substrates
Source tissue: leukocyte

Skoog, M.T.; Nichols, J.S.; Wiseman, J.S. 5-Lipoxygenase from rat PMN lysate (1986), Prostaglandins, 31, 561-576.
Organisms: Rattus norvegicus
Substrates and products: arachidonate + O2 -> (6E,8Z,11Z,14Z)-(5S)-hydroperoxyicosa-6,8,11,14-tetraenoate (i.e. 5,8,11,14-eicosatetraenoic acid)
Metals and ions: Ca2+ (stimulates)
Activators (+): ATP (stimulates); ATP (half-maximal activity at 0.02 mM)
Source tissue: leukocyte (peritoneal polymorphonuclear)

Mulliez, E.; Leblanc, J.P.; Girerd, J.J.; Rigaud, M.; Chottard, J.C. 5-Lipoxygenase from potato tubers. Improved purification and physicochemical characteristics (1987), Biochim. Biophys. Acta, 916, 13-23.
Organisms: Solanum tuberosum
Substrates and products: arachidonate + O2 -> (6E,8Z,11Z,14Z)-(5S)-hydroperoxyicosa-6,8,11,14-tetraenoate (i.e. 5,8,11,14-eicosatetraenoic acid); linoleic acid + O2 -> 9-hydroperoxyoctadecadienoic acid
Metals and ions: Iron (contains one iron atom per molecule, the native enzyme is in a pseudo-axial high-spin ferric state)
Inhibitors (-): acetonylacetone bisphenylhydrazone (IC50 for reaction with linoleic acid: 0.015 mM, IC50 for reaction with arachidonic acid: 0.0039 mM); benzaldehyde phenylhydrazone (IC50 for reaction with linoleic acid: 0.0345 mM, IC50 for reaction with arachidonic acid: 0.0014 mM); BW755C (CAS: 66000-40-6); nordihydroguiaraetic acid (IC50 for reaction with linoleic acid: 0.17 mM, IC50 for reaction with arachidonic acid: 0.0365 mM)
IC50: 0.0014 mM for benzaldehyde phenylhydrazone (IC50 for reaction with linoleic acid: 0.0345 mM, IC50 for reaction with arachidonic acid: 0.0014 mM); 0.0039 mM for acetonylacetone bisphenylhydrazone (IC50 for reaction with linoleic acid: 0.015 mM, IC50 for reaction with arachidonic acid: 0.0039 mM); 0.0365 mM for nordihydroguiaraetic acid (IC50 for reaction with linoleic acid: 0.17 mM, IC50 for reaction with arachidonic acid: 0.0365 mM)
KM: 0.038 mM for arachidonic acid; 0.039 mM for linoleic acid
kcat: 25 s-1 for arachidonic acid; 138 s-1 for linoleic acid
Specific activity: 147 µmol/min/mg
Source tissue: tuber (contains at least 3 isoenzymes)
Subunits: x * 92000, SDS-PAGE
Molecular weight: 92000 Da (x * 92000, SDS-PAGE)
pH optimum: 5.5
pH range: 3.5-7 (almost inactive at pH 3.5 and at pH 7.0)
Stability: efficiently stabilized by 20% v/v glycerol
Purification: major isoenzyme L1

Wiseman, J.S.; Skoog, M.T.; Nichols, J.S.; Harrison, B.L. Kinetics of leukotriene A4 synthesis by 5-lipoxygenase from rat polymorphonuclear leukocytes (1987), Biochemistry, 26, 5684-5689.
Organisms: Rattus norvegicus
Substrates and products: (6E,8Z,11Z,14Z)-(5S)-hydroperoxyicosa-6,8,11,14-tetraenoate + O2 -> leukotriene A4; arachidonate + O2 -> (6E,8Z,11Z,14Z)-(5S)-hydroperoxyicosa-6,8,11,14-tetraenoate (i.e. 5,8,11,14-eicosatetraenoic acid; product: formation of leukotriene A4 without release of the intermediate (6E,8Z,11Z,14Z)-(5S)-hydroperoxyicosa-6,8,11,14-tetraenoate)
Inhibitors (-): (6E,8Z,11Z,14Z)-(5S)-hydroperoxyicosa-6,8,11,14-tetraenoate (inhibits reaction with arachidonate)
Source tissue: leukocyte (polymorphonuclear)

Ueda, N.; Kaneko, S.; Yoshimoto, T.; Yamamoto.S. Purification of arachidonate 5-lipoxygenase from porcine leukocytes and its reactivity with hydroperoxyeicosatetraenoic acids (1986), J. Biol. Chem., 261, 7982-7988.
Organisms: Sus scrofa
Substrates and products: (12S)hydroperoxy-5,8-cis-10-trans-13-cis-eicosatetraenoic acid + O2 -> (5S,12S)-dihydroperoxy-5,8-cis-10-trans-13-cis-eicosatetraenoic acid (22% of the activity with arachidonic acid); (15S)-hydroperoxy-5,8,11-cis-13-trans-eicosatetraenoic acid + O2 -> (5S,15S)-dihydroperoxy-5,8,11-cis-13-trans-eicosatetraenoic acid (30% of the activity with arachidonic acid); arachidonate + O2 -> (6E,8Z,11Z,14Z)-(5S)-hydroperoxyicosa-6,8,11,14-tetraenoate (i.e. 5,8,11,14-eicosatetraenoic acid; product: + leukotriene A4)
Metals and ions: Ca2+ (required)
Activators (+): ATP (stimulates)
Inhibitors (-): AA861; Cirsiliol
Source tissue: leukocyte
Subunits: x * 72000, SDS-PAGE
Molecular weight: 72000 Da (x * 72000, SDS-PAGE)
pH optimum: 7.5-8
Thermal stability: 2 °C (half-life: 24 h); 24 °C (1 h, 50% loss of activity)
Storage: -70°C, 1 week, no appreciable inactivation

Aharony, D.; Stein.R.L. Kinetic mechanism of guinea pig neutrophil 5-lipoxygenase (1986), J. Biol. Chem., 261, 11512-11519.
Organisms: Cavia porcellus
Substrates and products: arachidonate + O2 -> (6E,8Z,11Z,14Z)-(5S)-hydroperoxyicosa-6,8,11,14-tetraenoate (i.e. 5,8,11,14-eicosatetraenoic acid)
Metals and ions: Ca2+ (half-maximal activation around 0.03 mM)
Activators (+): ATP (half-maximal stimulation at 0.031 mM)
Specific activity: 0.0069 µmol/min/mg
Source tissue: neutrophil
Purification: partial

Shimizu, T.; Izumi, T.; Seyama, Y.; Tadokoro, K.; Radmark, O. Characterization of leukotriene A4 synthase from murine mast cells: evidence for its identity to arachidonate 5-lipoxygenase (1986), Proc. Natl. Acad. Sci. USA, 83, 4175-4179.
Organisms: Mus musculus
Substrates and products: (6E,8Z,11Z,14Z)-(5S)-hydroperoxyicosa-6,8,11,14-tetraenoate + O2 -> leukotriene A4; arachidonate + O2 -> (6E,8Z,11Z,14Z)-(5S)-hydroperoxyicosa-6,8,11,14-tetraenoate (i.e. 5,8,11,14-eicosatetraenoic acid); arachidonate 5-lipoxygenase and leukotriene A5 synthase are identical
Metals and ions: Ca2+ (required)
Activators (+): ATP (stimulates)
Inhibitors (-): 5,6-Methano-leukotriene A4; 8,11,13-cis-icosatrienoic acid; AA861
Ki: 0.15 mM for 8,11,13-cis-icosatrienoic acid
Source tissue: mast cell (bone marrow-derived mast cell line PB-3c)
Subunits: x * 75000, SDS-PAGE
Molecular weight: 50000-55000 Da (gel filtration); 75000 Da (x * 75000, SDS-PAGE)

Rouzer, C.A.; Shimizu, T.; Samuelsson, B. On the nature of the 5-lipoxygenase reaction in human leukocytes: characterization of a membrane-associated stimulatory factor (1985), Proc. Natl. Acad. Sci. USA, 82, 7505-7509.
Organisms: Homo sapiens
Substrates and products: arachidonate + O2 -> (6E,8Z,11Z,14Z)-(5S)-hydroperoxyicosa-6,8,11,14-tetraenoate (i.e. 5,8,11,14-eicosatetraenoic acid)
Metals and ions: Ca2+ (required)
Activators (+): ATP (required); protein factors from human leukocyte (characterization of the membrane-associated stimulating factor)
Source tissue: leukocyte

Corey, E.J.; Casman, J.R.; Eckrich, T.M.; Corey, D.R. A new class of irreversible inhibitors of leukotriene biosynthesis (1985), J. Am. Chem. Soc., 107, 713-715.
Organisms: Rattus norvegicus
Substrates and products: arachidonate + O2 -> (6E,8Z,11Z,14Z)-(5S)-hydroperoxyicosa-6,8,11,14-tetraenoate (i.e. 5,8,11,14-eicosatetraenoic acid)
Activators (+): 7-thiaarachidonic acid
Inhibitors (-): 6-(trideca-1,4,7-triene-1-sulfinyl)-hex-5-enoic acid; 6-ethenesulfinyl-hex-5-enoic acid; 6-ethenesulfinyl-hex-5-enoic acid amide; 6-hept-1-ene-1-sulfinyl-hex-5-enoic acid; 6-hept-1-enylsulfanyl-hex-5-enoic acid; 6-vinylsulfanyl-hex-5-enoic acid; 6-vinylsulfanyl-hex-5-enoic acid amide; 7-thiaarachidonic acid
Source tissue: leukemia cell

Furukawa, M.; Yoshimoto, T.; Ochi, K.; Yamamoto, S. Studies on arachidonate 5-lipoxygenase of rat basophilic leukemia cells (1984), Biochim. Biophys. Acta, 795, 458-465.
Organisms: Rattus norvegicus
Substrates and products: 5,8,11,14,17-eicosapentaenoic acid + O2 -> ?; 5,8,11-eicosatrienoic acid + O2 -> ? (almost as active as arachidonic acid); 8,11,14-eicosatrienoic acid + O2 -> ?; arachidonate + O2 -> (6E,8Z,11Z,14Z)-(5S)-hydroperoxyicosa-6,8,11,14-tetraenoate (i.e. 5,8,11,14-eicosatetraenoic acid)
Metals and ions: Ba2+ (45% of the activation with Ca2+); Ca2+ (required); Ca2+ (half-maximal activity at 0.1 mM)
Activators (+): ADP (about half as active as ATP); AMP (about half as active as ATP); ATP (stimulates); CTP (about half as active as ATP)
Inhibitors (-): 1,10-phenanthroline (0.01 mM, 34% inhibition); 5,8,11,13-eicosatetraynoic acid (IC50: 0.028 mM); 8-hydroxyquinoline (0.01 mM, 59% inhibition); AA861 (IC50: 0.0026 mM); baicalein (IC50: 0.0012 mM); BW755C (CAS: 66000-40-6; IC50: 0.53 MM); caffeic acid (IC50: 0.046 mM); catechol (IC50: 0.062 mM); Cirsiliol (IC50: 0.098 mM); epinephrine (IC50: 0.98 mM); esculetin (IC50: 0.0045 mM); eupatilin (IC50: 0.098 mM); indomethacin (IC50: 0.36 mM); iodoacetamide (0.01 mM, 20% inhibition); NEM (0.01 mM, 75% inhibition); nordihydroguiaraetic acid (IC50: 0.00021 mM); norepinephrine (IC50: 0.49 mM); quercetin (IC50: 0.0021 mM); rutin (IC50: 0.033 mM)
IC50: 0.00021 mM for nordihydroguiaraetic acid (IC50: 0.00021 mM); 0.0012 mM for baicalein (IC50: 0.0012 mM); 0.0021 mM for quercetin (IC50: 0.0021 mM); 0.0026 mM for AA861 (IC50: 0.0026 mM); 0.0045 mM for esculetin (IC50: 0.0045 mM); 0.028 mM for 5,8,11,13-eicosatetraynoic acid (IC50: 0.028 mM); 0.033 mM for rutin (IC50: 0.033 mM); 0.046 mM for caffeic acid (IC50: 0.046 mM); 0.062 mM for catechol (IC50: 0.062 mM); 0.098 mM for Cirsiliol (IC50: 0.098 mM); 0.098 mM for eupatilin (IC50: 0.098 mM); 0.36 mM for indomethacin (IC50: 0.36 mM); 0.49 mM for norepinephrine (IC50: 0.49 mM); 0.53 mM for BW755C (IC50: 0.53 mM); 0.98 mM for epinephrine (IC50: 0.98 mM)
KM: 0.017 mM for arachidonic acid; 0.024 mM for 5,8,11,14,17-eicosapentaenoic acid; 0.032 mM for 5,8,11-eicosatrienoic acid
Localisation: cytosol
Source tissue: leukemia cell
Storage: 4°C, 48 h, no appreciable loss of activity
Purification: partial

Corey, E.J.; Lansbury, P.T.; Cashman, J.R.; Kanter, S.S. Mechanism of the irreversible deactivation of arachidonate 5-lipoxygenase by 5,6-dehydroarachidonate (1984), J. Am. Chem. Soc., 106, 1501-1503.
Organisms: Rattus norvegicus
Substrates and products: arachidonate + O2 -> (6E,8Z,11Z,14Z)-(5S)-hydroperoxyicosa-6,8,11,14-tetraenoate (i.e. 5,8,11,14-eicosatetraenoic acid)
Inhibitors (-): 5,6-Dehydroarachidonate (irreversible)
Source tissue: leukemia cell

Borgeat, P.; Hamberg, M.; Samuelsson, B. Transformation of arachidonic acid and homo-gamma-linolenic acid by rabbit polymorphonuclear leukocytes. Monohydroxy acids from novel lipoxygenases (1976), J. Biol. Chem., 251, 7816-7820.
Organisms: Oryctolagus cuniculus
Substrates and products: arachidonate + O2 -> (6E,8Z,11Z,14Z)-(5S)-hydroperoxyicosa-6,8,11,14-tetraenoate (i.e. 5,8,11,14-eicosatetraenoic acid); homo-gamma-linolenic acid + O2 -> 8-L-hydroxy-9,11,14-eicosatrienoic acid
Source tissue: leukocyte (polymorphonuclear)

Falgueyret, J.P.; Denis, D.; MacDonald, D.; Hutchinson, J.H.; Riendeau, D. Characterization of the arachidonate and ATP binding sites of human 5-lipoxygenase using photoaffinity labeling and enzyme immobilization (1995), Biochemistry, 34, 13603-13611.
Organisms: Homo sapiens
Substrates and products: arachidonate + O2 -> (6E,8Z,11Z,14Z)-(5S)-hydroperoxyicosa-6,8,11,14-tetraenoate (i.e. 5,8,11,14-eicosatetraenoic acid)
Activators (+): adenosine (58% of the activation with ATP); ADP (74% of the activation with ATP); ADP-beta-S (82% of the activation with ATP); AMP (68% of the activation with ATP); AMP-4-nitrophenylphosphate (77% of the activation with ATP); ATP-alphaS (118% of the activation with ATP); ATP-gammaS (80% of the activation with ATP)
Inhibitors (-): L-670,630 (IC50: 0.0004 mM); L-689,065 (IC50: 0.0003 mM); L-697,198 (IC50: 0.00002 mM); L-702,590; L-702,701 (IC50: 0.0015 mM); L705,302 (IC50: 0.00002 mM); N-(4-chlorophenyl)-N-hydroxy-N'-(3-chlorophenyl)urea (IC50: 0.0001 mM); ZD 2138 (i.e. CAS: 140841-32-3, IC50: 0.0003 mM); zileuton (IC50: 0.01)
IC50: 0.00002 mM for L-697,198 (IC50: 0.00002 mM); 0.00002 mM for L705,302 (IC50: 0.00002 mM); 0.0001 mM for N-(4-chlorophenyl)-N-hydroxy-N'-(3-chlorophenyl)urea (IC50: 0.0001 mM); 0.0003 mM for L-689,065 (IC50: 0.0003 mM); 0.0003 mM for ZD 2138 (i.e. CAS: 140841-32-3, IC50: 0.0003 mM); 0.0004 mM for L-670,630 (IC50: 0.0004 mM); 0.0015 mM for L-702,701 (IC50: 0.0015 mM); 0.01 mM for zileuton (IC50: 0.01 mM)
Purification: recombinant enzyme

Colamorea, T.; Di Paola, R.; Macchia, F.; Guerrese, M.C.; Tursi, A.; Butterfield, J.H.; Caiaffa, M.F.; Haeggstrom, J.Z.; Macchia, L. 5-Lipoxygenase Upregulation by Dexamethasone in Human Mast Cells (1999), Biochem. Biophys. Res. Commun., 265, 617-624.
Organisms: Homo sapiens
Natural substrates and products: key enzyme in leukotriene metabolism, in human mast cells glucocorticoids effectively and selectively upregulate the expression
Substrates and products: arachidonate + O2 -> (6E,8Z,11Z,14Z)-(5S)-hydroperoxyicosa-6,8,11,14-tetraenoate (i.e. 5,8,11,14-eicosatetraenoic acid)
Source tissue: mast cell (mast cell line HMC-1)

Ochi, K.; Yoshimoto, Y.; Yamamoto, S.; Taniguchi, K.; Miyamoto, T. Archidonate 5-lipoxygenase of guinea pig peritoneal polymorphonuclear leukocytes (1983), J. Biol. Chem., 258, 5754-5758.
Organisms: Cavia porcellus
Substrates and products: 5,8,11,14,17-eicosapentaenoic acid + O2 -> ?; 8,11,14-eicosatrienoic acid + O2 -> ?; arachidonate + O2 -> (6E,8Z,11Z,14Z)-(5S)-hydroperoxyicosa-6,8,11,14-tetraenoate (i.e. 5,8,11,14-eicosatetraenoic acid)
Metals and ions: Ca2+ (required); Ca2+ (half-maximal activity at 0.02 mM)
Activators (+): 5,8,11,14,17-eicosapentaenoic acid (competitive inhibition of oxygenation of arachidonic acid); adenosine (slight stimulation); ADP (stimulation); AMP (stimulation); ATP (stimulates); cAMP (stimulation); GTP (stimulation); UTP (stimulation)
Inhibitors (-): 5,8,11,14,17-eicosapentaenoic acid
Ki: 0.025 mM for 5,8,11,14,17-eicosapentaenoic acid
KM: 0.013 mM for 5,8,11,14,17-eicosapentaenoic acid; 0.019 mM for arachidonic acid; 0.09 mM for 8,11,14-eicosatrienoic acid
Source tissue: leukocyte (peritoneal polymorphonuclear)
Thermal stability: 40 °C (5 min, stable up to); 60 °C (5 min, most of the activity is lost)
Storage: -70°C, 1 month, 50% loss of activity; 0°C, 30 h, about 70% loss of activity, in presence of 2 mM ATP only 30% loss of activity
Purification: partial

Brock, T.G.; McNish, R.W.; Peters-Golden, M. Translocation and leukotriene synthetic capacity of nuclear 5-lipoxygenase in rat basophilic leukemia cells and alveolar macrophages (1995), J. Biol. Chem., 270, 21652-21658.
Organisms: Homo sapiens, Rattus norvegicus
Substrates and products: arachidonate + O2 -> (6E,8Z,11Z,14Z)-(5S)-hydroperoxyicosa-6,8,11,14-tetraenoate (i.e. 5,8,11,14-eicosatetraenoic acid) [Homo sapiens, Rattus norvegicus]
Inhibitors (-): zileuton [Homo sapiens, Rattus norvegicus]
Localisation: cytosol (polymorphonuclear leukocytes: translocation of cytosolic enzyme to the nuclear envelope where it interacts with 5-lipoxygenase-activating protein) [Homo sapiens]; cytosol (in basophilic leukemia cells translocation of cytosolic enzyme and the soluble nuclear enzyme to the nuclear envelope where it interacts with 5-lipoxygenase-activating protein) [Rattus norvegicus]; nuclear envelope (polymorphonuclear leukocytes: translocation of cytosolic enzyme to the nuclear envelope where it interacts with 5-lipoxygenase-activating protein) [Homo sapiens]; nuclear envelope (in basophilic leukemia cells translocation of cytosolic enzyme and the soluble nuclear enzyme to the nuclear envelope where it interacts with 5-lipoxygenase-activating protein) [Rattus norvegicus]; nuclear envelope (alvelolar macrophages nuclear soluble enzyme moves to the nucear envelope where it interacts with 5-lipoxygenase-activating protein) [Rattus norvegicus]; nucleus (in basophilic leukemia cells translocation of cytosolic enzyme and the soluble nuclear enzyme to the nuclear envelope where it interacts with 5-lipoxygenase-activating protein) [Rattus norvegicus]; nucleus (alvelolar macrophages nuclear soluble enzyme moves to the nucear envelope where it interacts with 5-lipoxygenase-activating protein) [Rattus norvegicus]
Source tissue: alveolar macrophage [Rattus norvegicus]; leukemia cell [Rattus norvegicus]; leukocyte (polymorphonuclear) [Homo sapiens, Rattus norvegicus]